A lipid-related gene of Danio rerio (LIPID MAPS Proteome Database).

Function: May play a role in the regulation of cell morphology and cytoskeletal organization (By similarity). Plays an important role in lipid droplet accumulation in liver and intestine during embryogenesis. {ECO:0000250, ECO:0000269 PubMed:18160536}.
Similarity: Belongs to the FIT family. {ECO:0000305}.
Subcellular Location: Endoplasmic reticulum membrane {ECO:0000250}; Multi-pass membrane protein {ECO:0000250}.
Tissue Specificity: Widely expressed. {ECO:0000269 PubMed:18160536}.
GO process: cytoskeleton organization (ISS); lipid storage (IMP); regulation of cell morphogenesis (ISS)
GO component: endoplasmic reticulum (IEA); integral component of membrane (IEA)
Domains: Fat storage-inducing transmembrane protein

Together, these records describe fitm2, fat storage-inducing transmembrane protein 2 (Danio rerio).